Tardbp (MGI:MGI:2387629)
GO-CAM causal activity model. Organism: Mus musculus.

Annotated activities:
- Tardbp has RNA binding [direct assay: PMID 27378374]
- Tardbp has RNA polymerase II cis-regulatory region sequence-specific DNA binding; input Shh; occurs in brain [direct assay: PMID 18836447]
- Tardbp acts causally upstream of or within RNA splicing [mutant phenotype: PMID 27378374]
- Tardbp acts causally upstream of or within gene expression [mutant phenotype: PMID 27378374]
- Tardbp has pre-mRNA intronic binding [direct assay: PMID 27378374]
- Tardbp has protein binding; input Rabl2; occurs in testis [physical interaction: PMID 23055941]